A human disease entry

Pathogens
  Ehrlichia chaffeensis

Name of this disease: Human monocytic ehrlichiosis
KEGG disease H01141
Category: Bacterial infectious disease

Human monocytic ehrlichiosis is a tick-borne infectious disease caused by Ehrlichia chaffeensis that infects mononuclear phagocytic cells. The bacterium is maintained in nature involving many vertebrate species such as deer that serve as competent reservoirs for the bacterium and as sources of blood for tick vectors. Patients experience fever, malaise, low-back pain, or gastrointestinal symptoms.

Classification
  Genome-based classification of infectious diseases > Bacterial infections > Infections caused by alpha proteobacteria

Comment
  Vector: Tick (Amblyomma americanum)

Cross-references
  MeSH: D016873

References
  Ganguly S and Mukhopadhayay SK. Tick-borne ehrlichiosis infection in human beings. J Vector Borne Dis 45:273-80 (2008)
